A compound

Properties
Formula: C22H24O7
Exact mass: 400.1522
Mol weight: 400.42

The compound described above: (+)-Aschantin
KEGG compound C17845

Cross-references
CAS: 13060-15-6
PubChem: 163311849
KNApSAcK: C00029744
